Organism: Clostridium perfringens (strain 13 / Type A)

Sub-pathway: alpha-ribazole from 5,6-dimethylbenzimidazole
Step 1 of 2: Nicotinate-nucleotide--dimethylbenzimidazole phosphoribosyltransferase, gene cobT (CPE1034), UniProt Q8XLK7, EC 2.4.2.21
  5,6-dimethylbenzimidazole + nicotinate beta-D-ribonucleotide = alpha-ribazole 5'-phosphate + nicotinate + H(+) [RHEA:11196]
  Evidence for the pathway: by sequence model

Pathway: alpha-ribazole biosynthesis (nucleoside biosynthesis) in Clostridium perfringens (strain 13 / Type A).
